(11E)-octadecenoyl-CoA + 2 Fe(II)-[cytochrome b5] + O2 + 2 H(+) = (5Z,11E)-octadecadienoyl-CoA + 2 Fe(III)-[cytochrome b5] + 2 H2O
Rhea reaction RHEA:46060

Left side:
- (11E)-octadecenoyl-CoA [(11E)-octadecenoyl-CoA(4−)]: CHEBI:74296; formula C39H64N7O17P3S, charge -4; SMILES CCCCCC/C=C/CCCCCCCCCC(=O)SCCNC(=O)CCNC(=O)[C@H](O)C(C)(C)COP(=O)([O-])OP(=O)([O-])OC[C@H]1O[C@@H](n2cnc3c(N)ncnc32)[C@H](O)[C@@H]1OP(=O)([O-])[O-]
- O2 [dioxygen]: CHEBI:15379; formula O2, charge 0; SMILES O=O
- 2 x Fe(II)-[cytochrome b5]: GENERIC:10438; reactive part Fe(2+) (CHEBI:29033)
- 2 x H(+) [hydron]: CHEBI:15378; formula H, charge 1; SMILES [H+]
Right side:
- (5Z,11E)-octadecadienoyl-CoA [(5Z,11E)-octadecadienoyl-CoA(4−)]: CHEBI:85651; formula C39H62N7O17P3S, charge -4; SMILES CCCCCC/C=C/CCCC/C=C\CCCC(=O)SCCNC(=O)CCNC(=O)[C@H](O)C(C)(C)COP(=O)([O-])OP(=O)([O-])OC[C@H]1O[C@@H](n2cnc3c(N)ncnc32)[C@H](O)[C@@H]1OP(=O)([O-])[O-]
- 2 x Fe(III)-[cytochrome b5]: GENERIC:10439; reactive part Fe(3+) (CHEBI:29034)
- 2 x H2O [water]: CHEBI:15377; formula H2O, charge 0; SMILES O
Reaction SMILES (left to right): CCCCCC/C=C/CCCCCCCCCC(=O)SCCNC(=O)CCNC(=O)[C@H](O)C(C)(C)COP(=O)([O-])OP(=O)([O-])OC[C@H]1O[C@@H](N2C=NC3=C2N=CN=C3N)[C@H](O)[C@@H]1OP(=O)([O-])[O-].[Fe+2].[Fe+2].O=O.[H+].[H+]>>CCCCCC/C=C/CCCC/C=C\CCCC(=O)SCCNC(=O)CCNC(=O)[C@H](O)C(C)(C)COP(=O)([O-])OP(=O)([O-])OC[C@H]1O[C@@H](N2C=NC3=C2N=CN=C3N)[C@H](O)[C@@H]1OP(=O)([O-])[O-].[Fe+3].[Fe+3].[H]O[H].[H]O[H]
Status: approved, chemically balanced.

Enzymes curated in Swiss-Prot (4 proteins, 4 organisms):
- Rattus norvegicus (Rat): Fads1, Acyl-CoA (8-3)-desaturase (Q920R3; physiological direction left-to-right; experimental; PMID:24070791)
- Homo sapiens (Human): FADS1, Acyl-CoA (8-3)-desaturase (O60427; physiological direction left-to-right; by similarity)
- Mus musculus (Mouse): Fads1, Acyl-CoA (8-3)-desaturase (Q920L1; physiological direction left-to-right; by similarity)
- Papio anubis (Olive baboon): FADS1, Acyl-CoA (8-3)-desaturase (A4UVI1; physiological direction left-to-right; by similarity)

Literature: PMID:24070791
